Valine, leucine and isoleucine degradation; rn00290 Valine, leucine and isoleucine biosynthesis; rn00770 Pantothenate and CoA biosynthesis; rn00966 Glucosinolate biosynthesis; rn01100 Metabolic pathways; rn01110 Biosynthesis of secondary metabolites; rn01210 2-Oxocarboxylic acid metabolism; rn01230 Biosynthesis of amino acids in Acinetobacter baumannii ATCC 19606 = CIP 70.34 = JCM 6841
Subsystem of Curated model of A. baumannii ATCC 19606 (BioModels MODEL2406250008), a genome-scale metabolic model of Acinetobacter baumannii ATCC 19606 = CIP 70.34 = JCM 6841. It holds 1 reaction and 1 gene.

- 3-Methyl-2-oxobutanoic acid + L-Glutamate <=> 2-Oxoglutarate + L-Valine in the cytoplasm. L-Valine:2-oxoglutarate aminotransferase (EC 2.6.1.6, 2.6.1.42), encoded by PROKKA_01760.